Organism: Candida albicans (strain SC5314 / ATCC MYA-2876) (Yeast)

Sub-pathway: 5-aminolevulinate from glycine
Step 1 of 1: 5-aminolevulinate synthase, mitochondrial, gene HEM1 (CAALFM_CR02000CA), UniProt O94069, EC 2.3.1.37
  succinyl-CoA + glycine + H(+) = 5-aminolevulinate + CO2 + CoA [RHEA:12921]
  Cofactors: pyridoxal 5'-phosphate
  Location: Mitochondrion matrix
  Evidence for the pathway: by similarity

Sub-pathway: coproporphyrinogen-III from 5-aminolevulinate
Step 2 of 4: Porphobilinogen deaminase, gene HEM3 (CAALFM_C210360CA), UniProt O94048, EC 2.5.1.61
  4 porphobilinogen + H2O = hydroxymethylbilane + 4 NH4(+) [RHEA:13185]
  Cofactors: dipyrromethane

Pathway: protoporphyrin-IX biosynthesis (porphyrin-containing compound metabolism) in Candida albicans (strain SC5314 / ATCC MYA-2876) (Yeast).
